A compound

Properties
  Sequence: Tyr Gly Gly Phe Leu
  Type: Peptide
  Organism: Homo sapiens

Pathways
  Neuroactive ligand signaling (map04082)
  Synaptic vesicle cycle (map04721)

Networks
  Neuroactive ligand signaling (nt06544)

Classification
  Compounds with biological roles > Hormones and transmitters > Peptide hormones > Enkephalin
  Bioactive peptides > Neuropeptides > Endogenous opioid peptide

The compound described above: Leu-enkephalin
KEGG compound C16041

Cross-references
  PubChem: 47205351
  NIKKAJI: J247.065I
